Ttll8 (MGI:MGI:1922902)
Organism: Mus musculus
Type: Gene Ontology causal activity model

Annotated activities:
- Ttll8 acts causally upstream of or within cilium assembly [mutant phenotype: PMID 23897886]